# FIP1L1
Organism: Homo sapiens
Protein name: Pre-mRNA 3'-end-processing factor FIP1

Ligands in cell-cell communication lists:
- CLCF1 (Cardiotrophin-like cytokine factor 1): listed by Qiao 2014